# hsa-miR-603

Organism: Mus musculus
Source: miRTarBase
Content: experimentally tested microRNA to target interactions; genes are those of the organism named

Weak evidence from HITS-CLIP聽, PMID 24038734 (24):
Ptp4a2, Fasl, Muc15, Cacul1, Glcci1, Mcts1, Unc5b, Hps4, Il1rapl1, Zdhhc22, Med28, Hrk, Kcnb1, Zxda, Prkx, Phka1, Mta3, Syt2, Nmrk1, Kif5c, Nfat5, Bach1, Tgfbr3, Mc2r
